Caption: Catabolism of phenylalanine pathway in PathCase-MAW editor.
Paper: An online system for metabolic network analysis. Abdullah Ercument Cicek, et al. Database (Oxford). 2014;2014:bau091. PMC4178370, F7
Pathway figure: Catabolism of phenylalanine pathway in PathCase-MAW editor
